EC 2.7.7.65: diguanylate cyclase (BRENDA) (part 6 of 6)

Protein in Streptomyces coelicolor: studied in [Tran 2011]
Substrates and products in Streptomyces coelicolor: GTP -> cyclic di-3',5'-guanylate + diphosphate [Tran 2011]
Function in Streptomyces coelicolor: malfunction (heterologous expression of cdgB in Escherichia coli results in increased production of extracellular matrix in colonies and enhanced surface attachment of cells in standing liquid cultures. In Streptomyces coelicolor, both overexpression and deletion of cdgB inhibits aerial-mycelium formation, and overexpression also inhibits production of the antibiotic actinorhodin, implicating c-di-GMP in the regulation of developmental processes in Streptomyces) [Tran 2011]
pH optimum in Streptomyces coelicolor: 8 (assay at) [Tran 2011]
Temperature optimum in Streptomyces coelicolor: 37 °C (assay at) [Tran 2011]
Names used in Streptomyces coelicolor: CdgB [Tran 2011]; cyclic dimeric GMP [c-di-GMP] B [Tran 2011]; diguanylate cyclase [Tran 2011]

Protein in Pseudomonas aeruginosa DSM 22644: PA2771 (Q9I072) [Chen 2016]; PA3177 (Q9HZ57) [Poudyal 2018]; PA4332 (Q9HW69) [Zhu 2016]; dgcP (Q9HT84), wspR (Q9HXT9) [Cho 2020]; wspR (Q9HXT9) [Fernicola 2016]
Natural substrates and products in Pseudomonas aeruginosa DSM 22644: 2 GTP -> 2 diphosphate + cyclic di-3',5'-guanylate [Poudyal 2018, Zhu 2016, Cho 2020, Fernicola 2016]
Substrates and products in Pseudomonas aeruginosa DSM 22644: 2 GTP -> 2 diphosphate + cyclic di-3',5'-guanylate [Chen 2016]; 2 GTP -> 2 diphosphate + cyclic di-3',5'-guanylate (the enzyme uses its GGDEF domain for catalysis. The GGDEF signature domain forms part of the active site A-site where GTP is bound (one molecule of GTP substrate per monomer)) [Cho 2020]

Protein in Pseudomonas aeruginosa ATCC 15692: PA3177 (Q9HZ57) [Poudyal 2018]; PA4332 (Q9HW69) [Zhu 2016]; dgcP (Q9HT84), wspR (Q9HXT9) [Cho 2020]; wspR (Q9HXT9) [Fernicola 2016]; PA3343 (Q9HYQ2) [Valentini 2016]
Natural substrates and products in Pseudomonas aeruginosa ATCC 15692: 2 GTP -> 2 diphosphate + cyclic di-3',5'-guanylate [Poudyal 2018, Zhu 2016, Cho 2020, Fernicola 2016, Valentini 2016]; HsbD interacts with the anti-anti-sigma factor HsbA, this interaction is lost when the HsbA phosphorylation site, Ser56, is substituted. In contrast, a phosphorylated mimicry of HsbA, engineered by replacing Ser56 with an aspartate residue, interacts more strongly with HsbDs, suggesting that phosphorylation of HsbA possibly strengthens the stability of the HsbDs/HsbA complex with an alanine. HsbD binds to the phosphorylated form of the anti-anti-sigma factor HsbA [Valentini 2016]
Substrates and products in Pseudomonas aeruginosa ATCC 15692: 2 GTP -> 2 diphosphate + cyclic di-3',5'-guanylate (the enzyme uses its GGDEF domain for catalysis. The GGDEF signature domain forms part of the active site A-site where GTP is bound (one molecule of GTP substrate per monomer)) [Cho 2020]

Protein in Azospirillum brasilense: A0A0Y0RFK5 [Ramirez-Mata 2016]
Substrates and products in Azospirillum brasilense: 2 GTP -> 2 diphosphate + cyclic di-3',5'-guanylate [Ramirez-Mata 2016]
Metals and ions in Azospirillum brasilense: Mg2+ [Ramirez-Mata 2016]
Function in Azospirillum brasilense: physiological function (the cdgA gene encoding diguanylate cyclase A is involved in biofilm formation and exopolysaccharide production in Azospirillum brasilense. Bacteria harboring a cdgA mutation exhibit biofilms with considerably reduced thickness compared with those of the wild-type strain. Extracellular DNA and exopolysaccharide are components of the biofilm matrix in Azospirillum) [Ramirez-Mata 2016]
Subunits in Azospirillum brasilense: x * 62000, calculated [Ramirez-Mata 2016]
Molecular weight in Azospirillum brasilense: 62000 Da [Ramirez-Mata 2016]
Names used in Azospirillum brasilense: CdgA [Ramirez-Mata 2016]

Protein in Burkholderia cenocepacia: studied in [Dahlstrom 2017]
Natural substrates and products in Burkholderia cenocepacia: 2 GTP -> 2 diphosphate + cyclic di-3',5'-guanylate [Dahlstrom 2017]
Substrates and products in Burkholderia cenocepacia: analysis of the DGC specificity, overview [Dahlstrom 2017]
Function in Burkholderia cenocepacia: metabolism (cyclic diguanylate (c-di-GMP) is a near universal signaling molecule produced by diguanylate cyclases that can direct a variety of bacterial behaviors. Effectors, e.g. LapD, can sense the c-di-GMP signal from a specific DGC. Relationship between DGC-effector contact and catalysis. Dynamics of a signaling complex, distinguishing interaction versus signaling, and relationship between local and global signaling, overview. Modeling) [Dahlstrom 2017]; DGCs operate as dimers, using their GGDEF domains to produce c-di-GMP. In addition to GGDEF, active cyclases have also been found that make use of GGEEF, AGDEF, and GGDEM motifs [Dahlstrom 2017]
Names used in Burkholderia cenocepacia: DGC [Dahlstrom 2017]; Dgc1 [Dahlstrom 2017]

Protein in Cereibacter sphaeroides: studied in [Ryjenkov 2005]
Substrates and products in Cereibacter sphaeroides: GTP -> cyclic di-3',5'-guanylate + diphosphate [Ryjenkov 2005]; no substrate: ATP, ADP, AMP, GDP, GMP,CTP, TTP, c-di-GMP, cAMP, and cGMP [Ryjenkov 2005]
Subunits in Cereibacter sphaeroides: the GGDEF domain is sufficient to encode catalytic activity, which is highly regulated by the adjacent sensory protein domain [Ryjenkov 2005]
Cloning in Cereibacter sphaeroides: overexpressed as an amino-terminal MBP fusion in Escherichia coli [Ryjenkov 2005]
Purification in Cereibacter sphaeroides: recombinant protein [Ryjenkov 2005]

Protein in Agrobacterium tumefaciens: studied in [Barnhart 2014]
Function in Agrobacterium tumefaciens: physiological function (overexpression of either diguanylate cyclase genes, celR (atu1297) and atu1060 results in increased cellulose production, while deletion of celR, but not atu1060, results in decreased cellulose biosynthesis) [Barnhart 2014]; physiological function (overexpression of either diguanylate cyclase genes, celR (atu1297) and atu1060 results in increased cellulose production, while deletion of celR, but not atu1060, results in decreased cellulose biosynthesis. celR overexpression also affects biofilm formation, formation of a polar adhesion structure, plant surface attachment, and virulence, suggesting that the gene plays a role in regulating these processes) [Barnhart 2014]
Names used in Agrobacterium tumefaciens: atu1060 [Barnhart 2014]; atu1297 [Barnhart 2014]; CelR [Barnhart 2014]

Protein in Mycobacterium leprae: ML1419 (Q7AQ57) [Rotcheewaphan 2016]
Function in Mycobacterium leprae: physiological function (ML1419c expression in Pseudomonas aeruginosa alters colony morphology, motility and biofilm formation in a manner consistent with increased cyclic di-GMP production. ML1419c expression increases cyclic di-GMP production in cultures in comparison to the vector control. The observed phenotypes and increased levels of cyclic di-GMP can be abrogated by mutation of the active site in ML1419c) [Rotcheewaphan 2016]
Localisation in Mycobacterium leprae: membrane (protein harbors 10 predicted C-terminal transmembrane domains) [Rotcheewaphan 2016]
Cloning in Mycobacterium leprae: expression in Pseudomonas aeruginosa PAO1 [Rotcheewaphan 2016]
Names used in Mycobacterium leprae: DgcA [Rotcheewaphan 2016]; ML1419 [Rotcheewaphan 2016]

Protein in Pseudomonas aeruginosa 1C / Pseudomonas aeruginosa CIP 104116 / Pseudomonas aeruginosa JCM 14847 / Pseudomonas aeruginosa LMG 12228 / Pseudomonas aeruginosa PRS 101: PA3177 (Q9HZ57) [Poudyal 2018]; PA4332 (Q9HW69) [Zhu 2016]; dgcP (Q9HT84), wspR (Q9HXT9) [Cho 2020]; wspR (Q9HXT9) [Fernicola 2016]
Natural substrates and products in Pseudomonas aeruginosa 1C / Pseudomonas aeruginosa CIP 104116 / Pseudomonas aeruginosa JCM 14847 / Pseudomonas aeruginosa LMG 12228 / Pseudomonas aeruginosa PRS 101: 2 GTP -> 2 diphosphate + cyclic di-3',5'-guanylate [Poudyal 2018, Zhu 2016, Cho 2020, Fernicola 2016]
Substrates and products in Pseudomonas aeruginosa 1C / Pseudomonas aeruginosa CIP 104116 / Pseudomonas aeruginosa JCM 14847 / Pseudomonas aeruginosa LMG 12228 / Pseudomonas aeruginosa PRS 101: 2 GTP -> 2 diphosphate + cyclic di-3',5'-guanylate (the enzyme uses its GGDEF domain for catalysis. The GGDEF signature domain forms part of the active site A-site where GTP is bound (one molecule of GTP substrate per monomer)) [Cho 2020]

Protein in Marinobacter nauticus: Maqu_2607 (A1U3W3) [Vorobiev 2012]
Substrates and products in Marinobacter nauticus: GTP -> cyclic di-3',5'-guanylate + diphosphate [Vorobiev 2012]
Variants in Marinobacter nauticus: isolated G-A1U3W3 domain (residues 155312) has full enzymatic activity and synthesize c-di-GMP [Vorobiev 2012]
Crystal structure in Marinobacter nauticus: the crystal structure of G-A1U3W3 (residues 155-312) is determined at 1.83 A resolution using the selenomethionyl SAD method. Co-crystallization with GTP results in enzymatic synthesis of c-di-GMP [Vorobiev 2012]
Names used in Marinobacter nauticus: GG(D/E)EF diguanylate cyclase [Vorobiev 2012]

Protein in Pseudomonas savastanoi pv. savastanoi: studied in [Aragon 2015]
Function in Pseudomonas savastanoi pv. savastanoi: physiological function (enzymic activity is dependent on the integrity of its GGDEF domain. Deletion of the dgcP gene shows that DgcP negatively regulates motility and positively controls biofilm formation, the deletion mutant mutant is hypovirulent in olive plants. Overexpression of the gene leads to an enhanced CR-binding phenotype that was accompanied by the formation of wrinkly colonies) [Aragon 2015]
Subunits in Pseudomonas savastanoi pv. savastanoi: x * 76000, calculated [Aragon 2015]
Molecular weight in Pseudomonas savastanoi pv. savastanoi: 76000 Da [Aragon 2015]
Names used in Pseudomonas savastanoi pv. savastanoi: DgcP [Aragon 2015]

Protein in Pseudomonas syringae pv. tomato: studied in [Engl 2014]
Function in Pseudomonas syringae pv. tomato: physiological function (isoform Chp8 is a functional diguanylate cyclase expressed in response to plant signals and codependent enhancer-binding proteins HrpRS. Chp8 decreases the expression of the major pathogen-associated molecular pattern flagellin and increases extracellular polysaccharides and impacts the salicylic acid/jasmonic acid hormonal immune response and disease progression) [Engl 2014]
Variants in Pseudomonas syringae pv. tomato: mutating the Chp8 GGDEF motif impairs cyclic di-GMP production and biofilm formation. Inactivation of the Chp8 phosphodiesterase domain also interferes with cyclic di-GMP production despite an unmodified DGC domain [Engl 2014]
Subunits in Pseudomonas syringae pv. tomato: proteon contains a GGDEF domain [Engl 2014]
Names used in Pseudomonas syringae pv. tomato: Chp8 [Engl 2014]

Protein in Xanthomonas oryzae pv. oryzae: Q5GVN1 [Su 2016]
Function in Xanthomonas oryzae pv. oryzae: physiological function (DgcA negatively affects virulence, extracellular polymeric substances production, bacterial autoaggregation and motility, but positively triggers biofilm formation via modulating the intracellular cyclic di-GMP levels. Deletion of dgcA substantially increases Xoo virulence against two different rice cultivars. 349 differentially expressed genes are controlled by DgcA) [Su 2016]
Subunits in Xanthomonas oryzae pv. oryzae: DgcA contains an intact GGDEF domain that functions as an active diguanylate cyclase [Su 2016]
Names used in Xanthomonas oryzae pv. oryzae: DgcA [Su 2016]; XOO3988 [Su 2016]

Protein in Vibrio cholerae serotype O1 ATCC 39315 / Vibrio cholerae serotype O1 El Tor Inaba N16961: VC_A0965 (Q9KKY5) [Biswas 2020a]; vdcA (Q9KKZ4) [Cho 2020]; VC_1067 (Q9KT38) [Xu 2017]
Natural substrates and products in Vibrio cholerae serotype O1 ATCC 39315 / Vibrio cholerae serotype O1 El Tor Inaba N16961: 2 GTP -> 2 diphosphate + cyclic di-3',5'-guanylate [Biswas 2020a, Cho 2020, Xu 2017]
Substrates and products in Vibrio cholerae serotype O1 ATCC 39315 / Vibrio cholerae serotype O1 El Tor Inaba N16961: 2 GTP -> 2 diphosphate + cyclic di-3',5'-guanylate (the enzyme uses its GGDEF domain for catalysis. The GGDEF signature domain forms part of the active site A-site where GTP is bound (one molecule of GTP substrate per monomer)) [Cho 2020]

Protein in Rhizobium leguminosarum: studied in [Ausmees 2001]
Substrates and products in Rhizobium leguminosarum: GTP -> cyclic di-3',5'-guanylate + diphosphate [Ausmees 2001]
Subunits in Rhizobium leguminosarum: the GGDEF domain is responsible for the diguanylate cyclase activity [Ausmees 2001]
Cloning in Rhizobium leguminosarum: overexpression activates cellulose synthesis in Rhizobium leguminosum and in Agrobacterium tumefaciens [Ausmees 2001]

Protein in Porphyromonas gingivalis: PGN_1932 (B2RM56) [Chaudhuri 2014]
Function in Porphyromonas gingivalis: physiological function (a deletion mutation in the pgn_1932 gene has a significant effect on the intracellular cyclic-di-GMP level in Porphyromonas gingivalis. Expression of the fimA and rgpA genes, encoding the major protein subunit of fimbriae and an arginine-specific proteinase, respectively, is downregulated in the pgn_1932 mutant. Correspondingly, FimA protein production and the fimbrial display on the mutant are significantly reduced. Mutations in the pgn_1932 gene also have a significant impact on the adhesive and invasive capabilities of P.orphyromonas gingivalis, which are required for its pathogenicity) [Chaudhuri 2014]
Subunits in Porphyromonas gingivalis: protein PGN_1932 contains a GGDEF domain [Chaudhuri 2014]
Names used in Porphyromonas gingivalis: PGN_1932 [Chaudhuri 2014]

Protein in Cereibacter sphaeroides RSP3513: studied in [Ryjenkov 2005]
Substrates and products in Cereibacter sphaeroides RSP3513: GTP -> cyclic di-3',5'-guanylate + diphosphate [Ryjenkov 2005]; no substrate: ATP, ADP, AMP, GDP, GMP,CTP, TTP, c-di-GMP, cAMP, and cGMP [Ryjenkov 2005]

Protein in Shewanella putrefaciens: studied in [Wu 2013]
Function in Shewanella putrefaciens: physiological function (DosD is a direct oxygen-sensing diguanylate cyclase playing a regulatory role in biofilm formation by Shewanella putrefaciens CN32 under aerobic conditions. The activity of DosD culminates to synthesis of cyclic diguanylate in the presence of oxygen. DosD regulates the transcription of the bpfA operon which encodes seven proteins including a large repetitive adhesin BpfA and its cognate type I secretion system (TISS). Regulation of DosD in aerobic biofilms is heavily dependent on an adhesin BpfA and the TISS) [Wu 2013]
Names used in Shewanella putrefaciens: DosD [Wu 2013]

Protein in Vibrio cholerae serotype O1 A1552: studied in [Dahlstrom 2017]
Natural substrates and products in Vibrio cholerae serotype O1 A1552: 2 GTP -> 2 diphosphate + cyclic di-3',5'-guanylate [Dahlstrom 2017]
Substrates and products in Vibrio cholerae serotype O1 A1552: analysis of the DGC specificity, overview [Dahlstrom 2017]

Protein in Pseudomonas putida ATCC 47054 / Pseudomonas putida DSM 6125 / Pseudomonas putida NCIMB 11950: PP_3711 (Q88GL0) [Xiao 2020]
Natural substrates and products in Pseudomonas putida ATCC 47054 / Pseudomonas putida DSM 6125 / Pseudomonas putida NCIMB 11950: 2 GTP -> 2 diphosphate + cyclic di-3',5'-guanylate [Xiao 2020]
Substrates and products in Pseudomonas putida ATCC 47054 / Pseudomonas putida DSM 6125 / Pseudomonas putida NCIMB 11950: GcsA has no PDE activity [Xiao 2020]

Protein in Caulobacter vibrioides NA1000: dgcA (A0A0H3CCZ8), pleD (B8GZM2) (dgcA (A0A0H3CCZ8): Caulobacter crescentus) [Cho 2020]
Natural substrates and products in Caulobacter vibrioides NA1000: 2 GTP -> 2 diphosphate + cyclic di-3',5'-guanylate [Cho 2020]
Substrates and products in Caulobacter vibrioides NA1000: 2 GTP -> 2 diphosphate + cyclic di-3',5'-guanylate (the enzyme uses its GGDEF domain for catalysis. The DgcP of Caulobacter crescentus binds dimeric c-di-GMP at an allosteric site I-site that is characterized by the RxxD motif. Binding of cyclic-di-GMP at the I-site accounts for a strong non-competitive product inhibition, which establishes a limit on the cellular c-di-GMP concentration) [Cho 2020]

Protein in Salmonella enterica subsp. enterica serovar Typhimurium ATCC 700720 / Salmonella enterica subsp. enterica serovar Typhimurium SGSC1412: dgcQ (Q8ZNT5) [Cho 2020]
Natural substrates and products in Salmonella enterica subsp. enterica serovar Typhimurium ATCC 700720 / Salmonella enterica subsp. enterica serovar Typhimurium SGSC1412: 2 GTP -> 2 diphosphate + cyclic di-3',5'-guanylate [Cho 2020]
Substrates and products in Salmonella enterica subsp. enterica serovar Typhimurium ATCC 700720 / Salmonella enterica subsp. enterica serovar Typhimurium SGSC1412: 2 GTP -> 2 diphosphate + cyclic di-3',5'-guanylate (the enzyme uses its GGDEF domain for catalysis. The GGDEF signature domain forms part of the active site A-site where GTP is bound (one molecule of GTP substrate per monomer)) [Cho 2020]

Protein in Pseudomonas fluorescens Pfl01: Pfl01_4666 (Q3K751) [Dahlstrom 2016]
Natural substrates and products in Pseudomonas fluorescens Pfl01: 2 GTP -> 2 diphosphate + cyclic di-3',5'-guanylate [Dahlstrom 2016]; diguanylate cyclase GcbC physically interacts with the effector protein LapD in order to promote biofilm formation [Dahlstrom 2016]

Protein in Xanthomonas axonopodis: studied in [Andrade 2006]
Subunits in Xanthomonas axonopodis: the HD-GYP phosphodiesterase domain of RpfG, which is part of a system necessary for the diffusible signalling factor dependent production of extracellular pathogenicity, interacts directly with diguanylate cyclase GGDEF domain-containing proteins. Physical linkage between quorum-sensing and cyclic diguanylate signalling pathways [Andrade 2006]

Protein in Pseudomonas fluorescens PfO-1: PfO-1 [De 2008]
Substrates and products in Pseudomonas fluorescens PfO-1: GTP + GTP -> cyclic di-3',5'-guanylate + diphosphate + diphosphate (2 mM Mg2+, 25°C; product: analysis by coupled spectrophotometric assay measuring diphosphate synthesis or by reverse-phase HPLC) [De 2008]

Protein in Pseudomonas putida KT 2240: KT2440 [De 2008]
Substrates and products in Pseudomonas putida KT 2240: GTP + GTP -> cyclic di-3',5'-guanylate + diphosphate + diphosphate (2 mM Mg2+, 25°C; product: analysis by coupled spectrophotometric assay measuring diphosphate synthesis or by reverse-phase HPLC) [De 2008]

Protein in Pseudomonas syringae DC3000: DC3000 [De 2008]
Substrates and products in Pseudomonas syringae DC3000: GTP + GTP -> cyclic di-3',5'-guanylate + diphosphate + diphosphate (2 mM Mg2+, 25°C; product: analysis by coupled spectrophotometric assay measuring diphosphate synthesis or by reverse-phase HPLC) [De 2008]

Protein in Azospirillum brasilense Sp7: A0A0Y0RFK5 [Ramirez-Mata 2016]
Substrates and products in Azospirillum brasilense Sp7: 2 GTP -> 2 diphosphate + cyclic di-3',5'-guanylate [Ramirez-Mata 2016]

Protein in Vibrio cholerae serotype O1 ATCC 39541 / Vibrio cholerae serotype O1 Classical Ogawa 395 / Vibrio cholerae serotype O1 O395: VC0395_0300 (A0A0H3AFM6) [Biswas 2020a]
Natural substrates and products in Vibrio cholerae serotype O1 ATCC 39541 / Vibrio cholerae serotype O1 Classical Ogawa 395 / Vibrio cholerae serotype O1 O395: 2 GTP -> 2 diphosphate + cyclic di-3',5'-guanylate [Biswas 2020a]

Protein in Caulobacter vibrioides CB15N: dgcA (A0A0H3CCZ8) (Caulobacter crescentus) [Cho 2020]
Natural substrates and products in Caulobacter vibrioides CB15N: 2 GTP -> 2 diphosphate + cyclic di-3',5'-guanylate [Cho 2020]

Protein in Caulobacter vibrioides ATCC 19089 / Caulobacter vibrioides CB15: pleD (Q9A5I5) (Caulobacter crescentus) [Fernicola 2016]
Natural substrates and products in Caulobacter vibrioides ATCC 19089 / Caulobacter vibrioides CB15: 2 GTP -> 2 diphosphate + cyclic di-3',5'-guanylate [Fernicola 2016]

Protein in Bordetella pertussis ATCC BAA-589 / Bordetella pertussis NCTC 13251 / Bordetella pertussis Tohama I: BP3507 (Q7VTL8) [Wan 2017]
Natural substrates and products in Bordetella pertussis ATCC BAA-589 / Bordetella pertussis NCTC 13251 / Bordetella pertussis Tohama I: 2 GTP -> 2 diphosphate + cyclic di-3',5'-guanylate [Wan 2017]

Protein in Rhodococcus ruber SD3: studied in [Kuang 2019]
Natural substrates and products in Rhodococcus ruber SD3: 2 GTP -> 2 diphosphate + cyclic di-3',5'-guanylate [Kuang 2019]

Protein in Vibrio cholerae serotype O1 C6706str2: studied in [Hunter 2014]

Protein in Pseudomonas aeruginosa PAK: S0JAX7 [Aragon 2015]

Protein in Pseudomonas savastanoi pv. savastanoi NCPPB 3335: studied in [Aragon 2015]

Protein in Porphyromonas gingivalis DSM 20709: PGN_1932 (B2RM56) [Chaudhuri 2014]

Protein in Pseudomonas syringae pv. tomato DC3000: studied in [Engl 2014]

Protein in Pseudomonas fluorescens Pf0-1: Pfl01_4666 (Q3K751) [Dahlstrom 2015]

Protein in Mycobacterium leprae TN: ML1419 (Q7AQ57) [Rotcheewaphan 2016]

Protein in Thermotoga maritima DSM 3109: TM_1788 (Q9X2A8) [Deepthi 2014]

Protein in Shewanella putrefaciens CN32: studied in [Wu 2013]

Protein in Xanthomonas oryzae pv. oryzae KXO85: Q5GVN1 [Su 2016]

Protein in Pseudomonas fluorescens F113: studied in [Muriel 2019]

References:
[Ausmees 2001] Ausmees, N.; Mayer, R.; Weinhouse, H.; Volman, G.; Amikam, D.; Benziman, M.; Lindberg, M. Genetic data indicate that proteins containing the GGDEF domain possess diguanylate cyclase activity (2001), FEMS Microbiol. Lett., 204, 163-167.
[Ryjenkov 2005] Ryjenkov, D.A.; Tarutina, M.; Moskvin, O.V.; Gomelsky, M. Cyclic diguanylate is a ubiquitous signaling molecule in bacteria: insights into biochemistry of the GGDEF protein domain (2005), J. Bacteriol., 187, 1792-1798.
[Andrade 2006] Andrade, M.O.; Alegria, M.C.; Guzzo, C.R.; Docena, C.; Rosa, M.C.P.; Ramos, C.H.I.; Farah, C.S. The HD-GYP domain of RpfG mediates a direct linkage between the Rpf quorum-sensing pathway and a subset of diguanylate cyclase proteins in the phytopathogen Xanthomonas axonopodis pv citri (2006), Mol. Microbiol., 62, 537-551.
[De 2008] De, N.; Pirruccello, M.; Krasteva, P.V.; Bae, N.; Raghavan, R.V.; Sondermann, H. Phosphorylation-independent regulation of the diguanylate cyclase WspR (2008), PLoS Biol., 6, 601-617.
[Tran 2011] Tran, N.T.; Den Hengst, C.D.; Gomez-Escribano, J.P.; Buttner, M.J. Identification and characterization of CdgB, a diguanylate cyclase involved in developmental processes in Streptomyces coelicolor (2011), J. Bacteriol., 193, 3100-3108.
[Vorobiev 2012] Vorobiev, S.M.; Neely, H.; Yu, B.; Seetharaman, J.; Xiao, R.; Acton, T.B.; Montelione, G.T.; Hunt, J.F. Crystal structure of a catalytically active GG(D/E)EF diguanylate cyclase domain from Marinobacter aquaeolei with bound c-di-GMP product (2012), J. Struct. Funct. Genomics, 13, 177-183.
[Hunter 2014] Hunter, J.; Severin, G.; Koestler, B.; Waters, C. The Vibrio cholerae diguanylate cyclase VCA0965 has an AGDEF active site and synthesizes cyclic di-GMP (2014), BMC Microbiol., 14, 22.
[Aragon 2015] Aragon, I.M.; Perez-Mendoza, D.; Moscoso, J.A.; Faure, E.; Guery, B.; Gallegos, M.T.; Filloux, A.; Ramos, C. Diguanylate cyclase DgcP is involved in plant and human Pseudomonas spp. infections (2015), Environ. Microbiol., 17, 4332-4351.
[Chaudhuri 2014] Chaudhuri, S.; Pratap, S.; Paromov, V.; Li, Z.; Mantri, C.K.; Xie, H. Identification of a diguanylate cyclase and its role in Porphyromonas gingivalis virulence (2014), Infect. Immun., 82, 2728-2735.
[Barnhart 2014] Barnhart, D.M.; Su, S.; Farrand, S.K. A signaling pathway involving the diguanylate cyclase CelR and the response regulator DivK controls cellulose synthesis in Agrobacterium tumefaciens (2014), J. Bacteriol., 196, 1257-1274.
[Engl 2014] Engl, C.; Waite, C.J.; McKenna, J.F.; Bennett, M.H.; Hamann, T.; Buck, M. Chp8, a diguanylate cyclase from Pseudomonas syringae pv. Tomato DC3000, suppresses the pathogen-associated molecular pattern flagellin, increases extracellular polysaccharides, and promotes plant immune evasion (2014), MBio, 5, e01168.
[Dahlstrom 2015] Dahlstrom, K.M.; Giglio, K.M.; Collins, A.J.; Sondermann, H.; OToole, G.A. Contribution of physical interactions to signaling specificity between a diguanylate cyclase and its effector (2015), MBio, 6, e01978-15.
[Rotcheewaphan 2016] Rotcheewaphan, S.; Belisle, J.T.; Webb, K.J.; Kim, H.J.; Spencer, J.S.; Borlee, B.R. Diguanylate cyclase activity of the Mycobacterium leprae T cell antigen ML1419c (2016), Microbiology, 162, 1651-1661.
[Deepthi 2014] Deepthi, A.; Liew, C.W.; Liang, Z.X.; Swaminathan, K.; Lescar, J. Structure of a diguanylate cyclase from Thermotoga maritima: insights into activation, feedback inhibition and thermostability (2014), PLoS ONE, 9, e110912.
[Ramirez-Mata 2016] Ramirez-Mata, A.; Lopez-Lara, L.I.; Xiqui-Vazquez, M.L.; Jijon-Moreno, S.; Romero-Osorio, A.; Baca, B.E. The cyclic-di-GMP diguanylate cyclase CdgA has a role in biofilm formation and exopolysaccharide production in Azospirillum brasilense (2016), Res. Microbiol., 167, 190-201.
[Wu 2013] Wu, C.; Cheng, Y.Y.; Yin, H.; Song, X.N.; Li, W.W.; Zhou, X.X.; Zhao, L.P.; Tian, L.J.; Han, J.C.; Yu, H.Q. Oxygen promotes biofilm formation of Shewanella putrefaciens CN32 through a diguanylate cyclase and an adhesin (2013), Sci. Rep., 3, 1945.
[Su 2016] Su, J.; Zou, X.; Huang, L.; Bai, T.; Liu, S.; Yuan, M.; Chou, S.H.; He, Y.W.; Wang, H.; He, J. DgcA, a diguanylate cyclase from Xanthomonas oryzae pv. oryzae regulates bacterial pathogenicity on rice (2016), Sci. Rep., 6, 25978.
[Chen 2016] Chen, Y.; Liu, S.; Liu, C.; Huang, Y.; Chi, K.; Su, T.; Zhu, D.; Peng, J.; Xia, Z.; He, J.; Xu, S.; Hu, W.; Gu, L. Dcsbis (PA2771) from Pseudomonas aeruginosa is a highly active diguanylate cyclase with unique activity regulation (2016), Sci. Rep., 6, 29499.
[Dahlstrom 2017] Dahlstrom, K.M.; O'Toole, G.A. A symphony of cyclases specificity in diguanylate cyclase signaling (2017), Annu. Rev. Microbiol., 71, 179-195 .
[Poudyal 2018] Poudyal, B.; Sauer, K. The PA3177 gene encodes an active diguanylate cyclase that contributes to biofilm antimicrobial tolerance but not biofilm formation by Pseudomonas aeruginosa (2018), Antimicrob. Agents Chemother., 62, e01049-18 .
[Zhu 2016] Zhu, B.; Liu, C.; Liu, S.; Cong, H.; Chen, Y.; Gu, L.; Ma, L.Z. Membrane association of SadC enhances its diguanylate cyclase activity to control exopolysaccharides synthesis and biofilm formation in Pseudomonas aeruginosa (2016), Environ. Microbiol., 18, 3440-3452 .
[Xiao 2020] Xiao, Y.; Liu, H.; He, M.; Nie, L.; Nie, H.; Chen, W.; Huang, Q. A crosstalk between c-di-GMP and cAMP in regulating transcription of GcsA, a diguanylate cyclase involved in swimming motility in Pseudomonas putida (2020), Environ. Microbiol., 22, 142-157 .
[Biswas 2020a] Biswas, S.; Chouhan, O.; Bandekar, D. Diguanylate cyclases in Vibrio cholerae essential regulators of lifestyle switching (2020), Front. Cell. Infect. Microbiol., 10, 582947 .
[Cho 2020] Cho, K.H.; Tryon, R.G.; Kim, J.H. Screening for diguanylate cyclase (DGC) inhibitors mitigating bacterial biofilm formation (2020), Front. Chem., 8, 264 .
[Fernicola 2016] Fernicola, S.; Paiardini, A.; Giardina, G.; Rampioni, G.; Leoni, L.; CutruzzolÃ , F.; Rinaldo, S. In silico discovery and in vitro validation of catechol-containing sulfonohydrazide compounds as potent inhibitors of the diguanylate cyclase PleD (2016), J. Bacteriol., 198, 147-156 .
[Dahlstrom 2016] Dahlstrom, K.M.; Giglio, K.M.; Sondermann, H.; OToole, G.A. The inhibitory site of a diguanylate cyclase is a necessary element for interaction and signaling with an effector protein (2016), J. Bacteriol., 198, 1595-1603 .
[Valentini 2016] Valentini, M.; Laventie, B.J.; Moscoso, J.; Jenal, U.; Filloux, A. The diguanylate cyclase HsbD intersects with the HptB regulatory cascade to control Pseudomonas aeruginosa biofilm and motility (2016), PLoS Genet., 12, e1006354 .
[Wan 2017] Wan, X.; Saito, J.; Newhouse, J.; Hou, S.; Alam, M. The importance of conserved amino acids in heme-based globin-coupled diguanylate cyclases (2017), PLoS ONE, 12, e0182782 .
[Kuang 2019] Kuang, S.; Yuan, Y.; Wu, Z.; Peng, R. Expression, purification and characterization of diguanylate cyclase from Rhodococcus ruber (2019), Protein Expr. Purif., 163, 105441 .
[Xu 2017] Xu, M.; Wang, Y.Z.; Yang, X.A.; Jiang, T.; Xie, W. Structural studies of the periplasmic portion of the diguanylate cyclase CdgH from Vibrio cholerae (2017), Sci. Rep., 7, 1861 .
[Muriel 2019] Muriel, C.; Blanco-Romero, E.; Trampari, E.; Arrebola, E.; Duran, D.; Redondo-Nieto, M.; Malone, J.G.; Martin, M.; Rivilla, R. The diguanylate cyclase AdrA regulates flagellar biosynthesis in Pseudomonas fluorescens F113 through SadB (2019), Sci. Rep., 9, 8096 .